Organisms with evidence: Escherichia coli str. K-12 substr. MG1655, Candidatus Nitrososphaera gargensis Ga9.2, Francisella tularensis subsp. novicida U112, Haemophilus influenzae Rd KW20, Helicobacter pylori 26695, Prochlorococcus marinus str. MIT 9211, Bacillus subtilis, Arabidopsis thaliana, Synechocystis sp. PCC 6803
Source: MetaCyc
The source copy stores no step order; order and directions below are inferred from shared metabolites.

Steps:
1. S-adenosyl-L-methionine + a malonyl-[acp] => a malonyl-[acp] methyl ester + S-adenosyl-L-homocysteine (EC 2.1.1.197)
   enzyme: malonyl-CoA methyltransferase [Escherichia coli], encoded by bioC (b0777); located in cytosol
2. a malonyl-[acp] methyl ester + a malonyl-[acp] + H+ => a 3-oxoglutaryl-[acp] methyl ester + CO2 + a soluble [acyl-carrier protein] (EC 2.3.1.179, 2.3.1.41)
   enzyme: 3-oxo-glutaryl-[acp] methyl ester synthase, gene not recorded
3. a 3-oxoglutaryl-[acp] methyl ester + NADPH + H+ => a (3R)-3-hydroxyglutaryl-[acp] methyl ester + NADP+ (EC 1.1.1.100)
   enzyme: 3-oxo-glutaryl-[acp] methyl ester reductase [Escherichia coli], encoded by fabG (b1093); located in cytosol
4. a (3R)-3-hydroxyglutaryl-[acp] methyl ester => a (2E)-enoylglutaryl-[acp] methyl ester + H2O (EC 4.2.1.59)
   enzyme: 3-hydroxyglutaryl-[acp] methyl ester dehydratase [Escherichia coli], encoded by fabZ (b0180); located in cytosol
5. a (2E)-enoylglutaryl-[acp] methyl ester + NADH + H+ => a glutaryl-[acp] methyl ester + NAD+ (EC 1.3.1.9)
   enzyme: enoylglutaryl-[acp] methyl ester reductase [Escherichia coli], encoded by fabI (b1288); located in cytosol
6. a glutaryl-[acp] methyl ester + a malonyl-[acp] + H+ => a 3-oxopimeloyl-[acp] methyl ester + CO2 + a soluble [acyl-carrier protein] (EC 2.3.1.179, 2.3.1.41)
   enzyme: 3-oxo-pimeloyl-[acp] methyl ester synthase [Escherichia coli], encoded by fabB (b2323); located in cytosol
7. a 3-oxopimeloyl-[acp] methyl ester + NADPH + H+ => a (3R)-3-hydroxypimeloyl-[acp] methyl ester + NADP+ (EC 1.1.1.100)
   enzyme: 3-oxo-pimeloyl-[acp] methyl ester reductase [Escherichia coli], encoded by fabG (b1093); located in cytosol
8. a (3R)-3-hydroxypimeloyl-[acp] methyl ester => a (2E)-enoylpimeloyl-[acp] methyl ester + H2O (EC 4.2.1.59)
   enzyme: 3-hydroxypimeloyl-[acp] methyl ester dehydratase [Escherichia coli], encoded by fabZ (b0180); located in cytosol
9. a (2E)-enoylpimeloyl-[acp] methyl ester + NADH + H+ => a pimeloyl-[acp] methyl ester + NAD+ (EC 1.3.1.9)
   enzyme: enoylpimeloyl-[acp] methyl ester reductase [Escherichia coli], encoded by fabI (b1288); located in cytosol
10. a pimeloyl-[acp] methyl ester + H2O => a pimeloyl-[acp] + methanol + H+ (EC 3.1.1.85)
   enzyme: pimeloyl-[acyl-carrier protein] methyl ester esterase [Candidatus Nitrososphaera gargensis Ga9.2], encoded by EstN1 (K0IAM1)
   enzyme: pimeloyl-[acp] methyl ester esterase [Escherichia coli], encoded by bioH (b3412); located in cytosol
   enzyme: pimeloyl-[acyl-carrier protein] methyl ester esterase [Francisella tularensis subsp. novicida U112], encoded by bioJ (A0Q641)
   enzyme: pimeloyl-[acyl-carrier protein] methyl ester esterase [Haemophilus influenzae], encoded by bioG (HI_1552)
   enzyme: pimelyl-[acyl-carrier protein] methyl ester esterase [Helicobacter pylori], encoded by bioV (O25061)
   enzyme: pimeloyl-[acyl-carrier protein] methyl ester esterase [Prochlorococcus marinus], encoded by bioK (A9BCF8)
11. a pimeloyl-[acp] + L-alanine + H+ => 8-amino-7-oxononanoate + CO2 + a soluble [acyl-carrier protein] (EC 2.3.1.47)
   enzyme: 8-amino-7-oxononanoate synthase [Escherichia coli], encoded by bioF (b0776); located in cytosol
   enzyme: 8-amino-7-oxononanoate synthase [Bacillus subtilis], encoded by bioF
12. S-adenosyl-L-methionine + 8-amino-7-oxononanoate <=> S-adenosyl-4-methylsulfanyl-2-oxobutanoate + 7,8-diaminopelargonate (EC 2.6.1.62)
   enzyme: 7,8-diaminopelargonic acid aminotransferase [Arabidopsis thaliana], encoded by bioA (At5g57590)
   enzyme: 7,8-diaminopelargonic acid synthase [Escherichia coli], encoded by bioA (b0774); cofactors: pyridoxal 5'-phosphate; inhibited by adenosine (competitive), amiclenomycin (irreversible), S-adenosyl-L-ethionine (noncompetitive), adenine (noncompetitive), 8-keto-7-aminoperlagonate (noncompetitive), 8-amino-7-oxononanoate (competitive), S-adenosyl-L-(2 hydroxyl-4-methylthio)butanoate (competitive); located in cytosol
13. 7,8-diaminopelargonate + CO2 + ATP => dethiobiotin + phosphate + ADP + 3 H+ (EC 6.3.3.3)
   enzyme: dethiobiotin synthetase [Escherichia coli], encoded by bioD (b0778); cofactors: Mg2+; inhibited by ADP (competitive); located in cytosol
   enzyme: dethiobiotin synthetase, gene not recorded (protein dethiobiotin synthetase subunit); cofactors: Mg2+
   enzyme: dethiobiotin synthetase [Bacillus subtilis], encoded by bioD
14. S-adenosyl-L-methionine + a sulfurated [sulfur carrier] + dethiobiotin + 2 reduced [2Fe-2S] ferredoxin + H+ => an unsulfurated [sulfur carrier] + 9-mercaptodethiobiotin + 5'-deoxyadenosine + L-methionine + 2 oxidized [2Fe-2S] ferredoxin
   enzyme: biotin synthase [Bacillus subtilis], encoded by bioB
   enzyme: biotin synthase [Arabidopsis thaliana], encoded by bio2
   enzyme: biotin synthase [Synechocystis sp. PCC 6803], encoded by bioB (slr1364)
   enzyme: biotin synthase [Escherichia coli], encoded by bioB (b0775)
15. S-adenosyl-L-methionine + 9-mercaptodethiobiotin => biotin + 5'-deoxyadenosine + L-methionine + H+
   enzyme: biotin synthase [Bacillus subtilis], encoded by bioB
   enzyme: biotin synthase [Arabidopsis thaliana], encoded by bio2
   enzyme: biotin synthase [Synechocystis sp. PCC 6803], encoded by bioB (slr1364)
   enzyme: biotin synthase [Escherichia coli], encoded by bioB (b0775)

Genes (16): bioC, fabG, fabZ, fabI, fabB, EstN1, bioH, bioJ, bioG, bioV, bioK, bioF, bioA, bioD, bioB, bio2

Pathway name: biotin biosynthesis I

Identifier: BIOTIN-BIOSYNTHESIS-PWY
Synonyms: vitamin H biosynthesis
Pathway class: Biotin Biosynthesis
Sub-pathways: biotin biosynthesis from 8-amino-7-oxononanoate I; 8-amino-7-oxononanoate biosynthesis I
Linked pathways: malonyl-CoA -> fatty acid biosynthesis initiation (type II)
Expected taxonomic range: Bacteria
Key reactions: pimeloyl-[acyl-carrier protein] methyl ester esterase; malonyl-CoA methyltransferase; 7,8-diaminopelargonic acid synthase
